Schematic drawing showing the controversial role of IL-12 on bone resorption at apical periodontal sites
A Controversial Role for IL-12 in Immune Response and Bone Resorption at Apical Periodontal Sites. Celso Martins Queiroz-Junior, et al. Clin Dev Immunol. 2010;2010:327417. PMC3042606, F1

Schematic drawing showing the controversial role of IL-12 on bone resorption at apical periodontal sites. The progression of dental pulp infection triggers an inflammatory response in periapical tissues. Inflammatory cells, such as macrophages, are recruited for that region and release proinflammatory mediators. One of those mediators is IL-12, which induces Th1 cells to produce IFN-γ. The IL-12-IFN-γ pathway can induce bone resorption by production of proinflammatory cytokines, such as TNF-α and IL-1β, which leads to the activation of osteoclasts. In contrast, this pathway is also involved in the degradation of the RANK adapter protein, TRAF6, which reduces RANKL-induced osteoclast differentiation. In this context, dendritic cells and naïve CD4+ cells also produce the IL-12 family member cytokine IL-23, which induces the differentiation of Th17 cells. These cells release IL-17, enhancing the IFN-γ production. In favor of this proinflammatory environment IL-12 also may blockade Th2 cytokines, stimulating the progression of infection-induced periapical lesions. These opposing mechanisms may explain the discrepant findings regarding IL-12 and IFN-γ in the pathogenesis of periapical lesions. IFN-γ: interferon-γ; RANK: receptor activator of nuclear factor κB; TRAF6: tumor necrosis factor receptor-associated factor 6.
